4-phosphooxy-L-aspartyl-tRNA(Asn) (cpd42823) in ModelSEED biochemistry

Formed in:
- ATP + Asp-tRNA(Asn) <=> ADP + H+ + 4-phosphooxy-L-aspartyl-tRNA(Asn) (rxn54374)
Consumed in:
- NH3 + 4-phosphooxy-L-aspartyl-tRNA(Asn) <=> Phosphate + H+ + Asn-tRNA(Asn) (rxn54375)